Thiamine diphosphate biosynthesis in Bacillus anthracis (strain A0248)

Class: Cofactor biosynthesis

Member: Phosphomethylpyrimidine synthase, gene thiC (BAA_5491), UniProt C3P178, EC 4.1.99.17
  5-amino-1-(5-phospho-beta-D-ribosyl)imidazole + S-adenosyl-L-methionine = 4-amino-2-methyl-5-(phosphooxymethyl)pyrimidine + CO + 5'-deoxyadenosine + formate + L-methionine + 3 H(+) [RHEA:24840]
  Cofactors: [4Fe-4S] cluster
  Evidence for the pathway: by sequence model
Member: Thiazole synthase, gene thiG (BAA_0839), UniProt C3P0L4, EC 2.8.1.10
  [ThiS sulfur-carrier protein]-C-terminal-Gly-aminoethanethioate + 2-iminoacetate + 1-deoxy-D-xylulose 5-phosphate = [ThiS sulfur-carrier protein]-C-terminal Gly-Gly + 2-[(2R,5Z)-2-carboxy-4-methylthiazol-5(2H)-ylidene]ethyl phosphate + 2 H2O + H(+) [RHEA:26297]
  Location: Cytoplasm
  Evidence for the pathway: by sequence model
Member: Probable tRNA sulfurtransferase, gene thiI (BAA_4909), UniProt C3PBB3, EC 2.8.1.4
  [ThiI sulfur-carrier protein]-S-sulfanyl-L-cysteine + a uridine in tRNA + 2 reduced [2Fe-2S]-[ferredoxin] + ATP + H(+) = [ThiI sulfur-carrier protein]-L-cysteine + a 4-thiouridine in tRNA + 2 oxidized [2Fe-2S]-[ferredoxin] + AMP + diphosphate [RHEA:24176]
  [ThiS sulfur-carrier protein]-C-terminal Gly-Gly-AMP + S-sulfanyl-L-cysteinyl-[cysteine desulfurase] + AH2 = [ThiS sulfur-carrier protein]-C-terminal-Gly-aminoethanethioate + L-cysteinyl-[cysteine desulfurase] + A + AMP + 2 H(+) [RHEA:43340]
  Location: Cytoplasm
  Function: Catalyzes the ATP-dependent transfer of a sulfur to tRNA to produce 4-thiouridine in position 8 of tRNAs, which functions as a near-UV photosensor. Also catalyzes the transfer of sulfur to the sulfur carrier protein ThiS, forming ThiS-thiocarboxylate. This is a step in the synthesis of thiazole, in the thiamine biosynthesis pathway. The sulfur is donated as persulfide by IscS.
  Evidence for the pathway: by sequence model

Sub-pathway: 4-methyl-5-(2-phosphoethyl)-thiazole from 5-(2-hydroxyethyl)-4-methylthiazole
Step 1 of 1: Hydroxyethylthiazole kinase, gene thiM (BAA_0439), UniProt C3PBW0, EC 2.7.1.50
  5-(2-hydroxyethyl)-4-methylthiazole + ATP = 4-methyl-5-(2-phosphooxyethyl)-thiazole + ADP + H(+) [RHEA:24212]
  Cofactors: Mg(2+)
  Evidence for the pathway: by sequence model

Sub-pathway: thiamine phosphate from 4-amino-2-methyl-5-diphosphomethylpyrimidine and 4-methyl-5-(2-phosphoethyl)-thiazole
Step 1 of 1: Thiamine-phosphate synthase, gene thiE (BAA_0440), UniProt C3PBW1, EC 2.5.1.3
  2-[(2R,5Z)-2-carboxy-4-methylthiazol-5(2H)-ylidene]ethyl phosphate + 4-amino-2-methyl-5-(diphosphooxymethyl)pyrimidine + 2 H(+) = thiamine phosphate + CO2 + diphosphate [RHEA:47844]
  2-(2-carboxy-4-methylthiazol-5-yl)ethyl phosphate + 4-amino-2-methyl-5-(diphosphooxymethyl)pyrimidine + 2 H(+) = thiamine phosphate + CO2 + diphosphate [RHEA:47848]
  4-methyl-5-(2-phosphooxyethyl)-thiazole + 4-amino-2-methyl-5-(diphosphooxymethyl)pyrimidine + H(+) = thiamine phosphate + diphosphate [RHEA:22328]
  Cofactors: Mg(2+)
  Function: Condenses 4-methyl-5-(beta-hydroxyethyl)thiazole monophosphate (THZ-P) and 2-methyl-4-amino-5-hydroxymethyl pyrimidine pyrophosphate (HMP-PP) to form thiamine monophosphate (TMP).
  Evidence for the pathway: by sequence model
